Rv3249c regulon
Mycobacterium tuberculosis H37Rv, CoryneRegNet 7

Regulator gene: TetR family transcriptional regulator

Activated targets (7):
- choD (Rv3409c), cholesterol oxidase: site CCTCGATGTC, experimental (Minch et al. 2015), PMID 25581030
- bioF2 (Rv0032), 8-amino-7-oxononanoate synthase: experimental (Minch et al. 2015), PMID 25581030
- Rv0097, oxidoreductase: experimental (Minch et al. 2015), PMID 25581030
Operon starting at Rv0402c
  - fadD30 (Rv0404), long-chain-fatty-acid--AMP ligase FadD30: site AACGATGAC, experimental (Minch et al. 2015), PMID 25581030
- PE22 (Rv2107), PE family protein PE22: experimental (Minch et al. 2015), PMID 25581030
Operon starting at Rv2107
  - PPE36 (Rv2108), PPE family protein PPE36: experimental (Minch et al. 2015), PMID 25581030
Operon starting at Rv3548c
  - fdxB (Rv3554), electron transfer protein FdxB: site ACGTCGATGA, experimental (Minch et al. 2015), PMID 25581030

Repressed targets (6):
- Rv2574, hypothetical protein: site GACGTCGTCGAC, experimental (Minch et al. 2015), PMID 25581030
- Rv2887, HTH-type transcriptional regulator: site ATGTCGATGAC and ATGTCGATGAC, experimental (Minch et al. 2015), PMID 25581030
- Rv0634c, glyoxalase II: site GTTGATGAC, experimental (Minch et al. 2015), PMID 25581030
- Rv1565c, acyltransferase: experimental (Minch et al. 2015), PMID 25581030
- lppZ (Rv3006), lipoprotein LppZ: site GTCGTCGT, experimental (Minch et al. 2015), PMID 25581030
Operon starting at Rv3249c
  - alkB (Rv3252c), transmembrane alkane 1-monooxygenase AlkB: site ACGTCTACGA, experimental (Minch et al. 2015), PMID 25581030
